The canonical (classical) and non-canonical (alternative) NFKB activation pathways
All roads lead to NF-κB: the NF-κB pathway as a major target for intestinal inflammatory disorders. Rasul Khasanov, et al. Front Immunol. 2026 Apr 30;17(NA). PMC13171789, F1

Schematic illustration of the canonical (classical) and non-canonical (alternative) NF-κB activation pathways. (A) In the canonical pathway, stimulation by TNFα, IL-1β, or LPS activates the IKK complex (IKKα/IKKβ/NEMO), leading to IκBα phosphorylation, ubiquitination, and proteasomal degradation, releasing p65/p50 dimers for nuclear translocation and transcription of pro-inflammatory target genes including cytokines, iNOS, COX-2, and NLRP3. (B) In the non-canonical pathway, TNFR superfamily ligands (BAFF, CD40L, LTβR, RANKL) stabilise NIK through TRAF3 degradation, activating IKKα homodimers that process p100 to p52, enabling p52/RelB nuclear translocation and transcription of genes involved in B-cell survival, lymphoid organogenesis, and dendritic cell activation (created with BioRender)

Text mining of the figure suggests these Homo sapiens genes: MYD88, IRAK4, IRAK1, TRAF6, TAB2, TAB3, LBP, EGF, LTB, NGF, CXCL13, CD70, BCR, LTBR, CD40, LYN, TRADD, BLK, TRAF2, TRAF5, RIPK1, MALT1, TRAF3, 108348016, CYLD, CAP1, RELB
